Hand1 (MGI:MGI:103577)
GO-CAM causal activity model. Organism: Mus musculus.

Annotated activities:
- Hand1 has DNA binding [PMID 15509787]
- Hand1 has identical protein binding [PMID 23911935]
- Hand1 acts causally upstream of or within negative regulation of DNA-templated transcription [PMID 19144722]
- Hand1 acts causally upstream of or within embryonic heart tube development (results in development of heart) [PMID 9500551]
- Hand1 acts causally upstream of or within heart development (results in development of endocardial cushion) [PMID 15576406]
- Hand1 acts causally upstream of or within mesenchyme development (results in development of mandible) [PMID 17764670]
- Hand1 acts causally upstream of or within heart development (results in development of interventricular septum) [PMID 15576406]
- Hand1 acts causally upstream of or within determination of heart left/right asymmetry [PMID 11076684]
- Hand1 acts causally upstream of or within ventricular cardiac muscle tissue morphogenesis [PMID 9500551]
- Hand1 acts causally upstream of or within trophoblast giant cell differentiation [PMID 23911935]
- Hand1 acts causally upstream of or within angiogenesis [PMID 15073150]
- Hand1 acts causally upstream of or within positive regulation of transcription by RNA polymerase II [PMID 16759287]
- Hand1 acts causally upstream of or within mesoderm formation [PMID 9500550]
- Hand1 acts causally upstream of or within cell differentiation (results in acquisition of features of trophoblast cell) [PMID 16759287]
- Hand1 acts causally upstream of or within heart looping [PMID 9500551]
- Hand1 acts causally upstream of or within cartilage morphogenesis [PMID 17764670]
- Hand1 acts causally upstream of or within odontogenesis of dentin-containing tooth [PMID 17764670]
- Hand1 acts causally upstream of or within in utero embryonic development [PMID 9500551]
- Hand1 acts causally upstream of or within negative regulation of transcription by RNA polymerase II [PMID 16759287]
- Hand1 acts causally upstream of or within heart development [PMID 9500550]
- Hand1 acts causally upstream of or within embryonic heart tube formation (results in formation of anatomical entity heart) [PMID 11076684]
- Hand1 acts causally upstream of or within heart development (results in development of primitive ventricle) [PMID 15576406]
- Hand1 has protein binding; input Hand1 [PMID 15509787]
- Hand1 has protein binding; input Fhl2; occurs in cardiac muscle cell [PMID 15509787]
- Hand1 has protein binding; input Tcf3 [PMID 12070084]
- Hand1 has protein binding; input Sox15 [PMID 16759287]
- Hand1 has sequence-specific DNA binding [PMID 12070084]
- Hand1 has transcription factor binding; input Runx2 [PMID 19144722]
- Hand1 has transcription factor binding [PMID 7814632]
Other statements:
- Hand1 (located in nucleus) [PMID 15509787]